Caption: Schematic representation of enriched pathways in diazotrophic cyanobacteria. Solid colored circles indicate genes significantly enriched in genomes containing NFGCs compared to genomes without NFGCs. Specifically, beige and brown squares indicate genes enriched in genomes of heterocyst-forming diazotrophic cyanobacteria and genes enriched in genomes of non-heterocyst-forming diazotrophic cyanobacteria, respectively. Pathways occurred under anoxic or aerobic conditions are marked with different colors, that black color indicates shared pathway. Statistical analyses were limited to high-quality genomes to avoid potential bias. hemN, oxygen-independent coproporphyrinogen III oxidase; pdh, pyruvate dehydrogenase; PFL, formate C-acetyltransferase; adhE, acetaldehyde dehydrogenase/alcohol dehydrogenase; TCA variant, tricarboxylic acid cycle variant; NDH, NDH-1 complex; SDH, succinate dehydrogenase; PQ, plastoquinone; PSII, photosystem II; SQR, sulfide:quinone oxidoreductase; B6F, cytochrome b6f; PC, plastocyanin; OX, cytochrome c oxidase; CBB cycle, calvin-benson-bassham cycle; HupLS, uptake hydrogenase.
Paper: Phylogenomics Uncovers Evolutionary Trajectory of Nitrogen Fixation in Cyanobacteria. Meng-Yun Chen, et al. Mol Biol Evol. 2022 Sep;39(9):msac171. PMC9435057, F4
Pathway figure: Phylogenomics Uncovers Evolutionary Trajectory of Nitrogen Fixation in Cyanobacteria
